Curated chemical-gene interactions, Comparative Toxicogenomics Database
Organism: Mus musculus

The compound results in increased expression of mRNA:
- Abcd1, Abr, Acads, Acot7, Acy3, Adam8, Agpat1, Ak4, Akr1b8, Aldoa, Ampd3, Angptl2, Aurka, Babam2, Birc5, Bnip3, Calm3, Calml4, Capn1, Capn5, Casp6, Ccnb2, Ccnf, Cdk1, Cdkn3, Cep89, Cln6, Cndp2, Cox7a1, Crip1, Csprs, Cxcl10, Ddx6, Dlgap5, Dmpk, Drap1, Ech1, Elf5, Emp3, Etv4, Galm, Glod4, Gna11, Gpc1, Gpi1, Grhpr, Gsn, Gstm2, Gys1, H2-T13, H2-T10, Hdac7, Hikeshi, Hsd17b10, Hsd17b2, Hsd3b7, Id1, Id3, Ifi203, Ifi27, Ifih1, Igfbp6, Irf1, Itga6, Kcnab2, Kcnn4, Kif20a, Kif2c, Kif4, Lamc2, Limk1, Ly6a, Mapre3, Mknk2, Mpp1, Mrpl48, Msrb1, Ndufa3, Nes, Nfic, Ngf, Nkain1, Nkiras1, Pfkl, Pfkp, Pgm2, Phka2, Plcd1, Plk1, Pold4, Ppl, Prl2c2, Prr13, Psmb9, Pttg1, Raet1a, Rasa4, Rgs10, Rhd, Rnaseh2c, Selenbp1, Septin9, Slc25a10, Socs1, Sprr1a, Sprr2g, St6galnac4, Timm22, Tinagl1, Tle5, Tmsb10, Tnfrsf9, Tnnc1, Tpsab1, Traf1, Trappc1, Tspan9, Uba7, Ube2l6, Usp18, Usp22, Wnt4, Znhit1, Zswim7 (PMID 15003993)
- Abcb1a, Acot1, Adar, Adh7, Adm, Akr1c13, Aldh1a7, Aldh2, Anxa8, Blnk, Cat, Ccl5, Ccs, Cd68, Cdc25c, Cryz, Dap3, Dlx2, Eif2ak2, Ephx2, Fdx1, Folr1, Fxyd5, G6pd2, Gas2, Gbp2, Gbp3, Gbp6, Gla, Gspt2, Gsta2, Gsta3, Gsta4, Gstm5, Gstp2, H2-DMb1, Heph, Hmga2, Hmgn5, Hspb2, Hspb8, Id2, Ifi47, Ifit1, Ifit3, Ifitm3, Igf2bp1, Igsf8, Igtp, Iigp1, Irf7, Irf9, Irgm1, Irgm2, Isg15, Itga3, Jam3, Lcp1, Lgals3bp, Lgals9, Lilrb4b, Lrba, Mapk12, Mgst2, Mgst3, Mia, Mov10, Mrpl23, Mtx1, Mx1, Mx2, Myo7a, Napsa, Ncf4, Nit1, Pdcd5, Pla2g5, Pla2g7, Prdx5, Prrg2, Psca, Ptgr1, Ptgs2, RAET1G, Rcn1, Renbp, Rhpn2, Rsad2, Serpini1, Shisa5, Slpi, Sod1, Sp100, Sqor, Stat1, Tap1, Tbrg1, Tcstv2a, Tcstv3, Tcstv6a, Tgtp1, Thbs3, Tmem205, Tnnt2, Trim21, Trim25, Txnip, Txnrd2, Tymp, Usp17la (PMID 14729362)
- Btg2, Cbr3, Ephx1, Perp (PMID 21382384)
- Gstp1, H6pd, Rcn3 (PMID 15336504)
- Nfkb1, Rela, Sod2 (PMID 16704919)
- Bscl2, Srxn1 (PMID 22003191)
- Cdkn1a, Trp53 (PMID 18619952)
- Fos, Jun (PMID 15105052)
- Gclm, Nqo1 (PMID 30547568)

The compound results in decreased expression of mRNA:
- Btg1, Clcn3, Ddx50, Derl1, Dnajb11, Fam13b, Foxd1, Gars1, Gnpnat1, Gosr2, Hivep1, Mcfd2, Mia3, Mid1ip1, Pdia4, Pdia5, Pdia6, Rnf103, Saraf, Selenok, Siah1a, Slc20a1, Ythdf1, Zdhhc6 (PMID 15003993)
- Caml, Cdkn2b, Cp, Gsr, Lpin1, Lss, Pfn2, Pon2, Prdx2, Rhox5, Slc11a2, Slc31a1, Sqle, Tubb2a, Ubap2 (PMID 14729362)
- Gclc (PMID 30547568)

The compound results in increased activity of protein:
- Cat, Gsr, H6pd (PMID 15003993)
- Casp3 (PMID 15496407)
- G6pdx (PMID 15336504)
- Gpt (PMID 28025122)
- Odc1 (PMID 2013121)
- Prdx1 (PMID 16880205)
- Sod2 (PMID 16704919)

The compound results in increased expression of protein:
- Bax, Casp9 (PMID 20510348)
- Cdkn1a, Trp53 (PMID 18619952)
- Sesn2 (PMID 32740777)

The compound results in decreased expression of protein:
- Bcl2 (PMID 20510348)
- Hmox1 (PMID 38053484)

The compound results in increased cleavage of protein:
- Casp3, Parp1 (PMID 16753784)

The compound results in increased phosphorylation of protein:
- Nfkbia, Trp53 (PMID 15879681)

The compound results in decreased activity of protein:
- Cat (PMID 16753784)

The compound affects the expression of mRNA:
- Hmox1 (PMID 30547568)

The compound affects the localization of protein:
- Rela (PMID 15879681)

The compound results in increased secretion of protein:
- Tnf (PMID 17129690)

Interactions in context:
- ALDH1A7 protein results in decreased susceptibility to the compound (PMID 15003993)
- ALDH2 protein results in decreased susceptibility to the compound (PMID 15003993)
- 6,7-dihydroxyflavone inhibits the reaction [the compound results in increased cleavage of CASP3 protein] (PMID 38053484)
- caffeoylquinic acid analog inhibits the reaction [the compound results in increased activity of CASP3 protein] (PMID 19647727)
- Catechin inhibits the reaction [the compound results in increased cleavage of CASP3 protein] (PMID 16753784)
- Drugs, Chinese Herbal inhibits the reaction [the compound results in increased activity of CASP3 protein] (PMID 19647727)
- the compound results in increased expression of and results in increased cleavage of CASP3 protein (PMID 20510348)
- Catechin inhibits the reaction [the compound results in decreased activity of CAT protein] (PMID 16753784)
- CAT protein inhibits the reaction [the compound results in increased expression of FOS mRNA] (PMID 15105052)
- CAT protein inhibits the reaction [the compound results in increased expression of JUN mRNA] (PMID 15105052)
- CD68 protein results in decreased susceptibility to the compound (PMID 15003993)
- CRYZ protein results in decreased susceptibility to the compound (PMID 15003993)
- Glutathione inhibits the reaction [the compound results in increased expression of FOS mRNA] (PMID 15105052)
- Thiourea inhibits the reaction [the compound results in increased expression of FOS mRNA] (PMID 15105052)
- rutecarpine inhibits the reaction [the compound results in increased activity of GPT protein] (PMID 28025122)
- GPX1 gene mutant form results in increased susceptibility to the compound (PMID 15182862)
- GPX1 protein results in decreased susceptibility to the compound (PMID 9741587)
- GPX4 gene mutant form results in increased susceptibility to the compound (PMID 12566075)
- GPX4 protein results in decreased susceptibility to the compound (PMID 12566075)
- GSTA2 protein results in decreased susceptibility to the compound (PMID 15003993)
- GSTA3 protein results in decreased susceptibility to the compound (PMID 15003993)
- GSTM2 protein results in decreased susceptibility to the compound (PMID 15003993)
- GSTM5 protein results in decreased susceptibility to the compound (PMID 15003993)
- GSTT1 protein affects the metabolism of the compound (PMID 9854036)
- HEPH protein results in decreased susceptibility to the compound (PMID 15003993)
- 6,7-dihydroxyflavone inhibits the reaction [the compound results in decreased expression of HMOX1 protein] (PMID 38053484)
- HSP84-2 protein results in decreased susceptibility to the compound (PMID 15003993)
- IFIT1 protein results in decreased susceptibility to the compound (PMID 15003993)
- Glutathione inhibits the reaction [the compound results in increased expression of JUN mRNA] (PMID 15105052)
- Thiourea inhibits the reaction [the compound results in increased expression of JUN mRNA] (PMID 15105052)
- LYPLA1 protein results in decreased susceptibility to the compound (PMID 15003993)
- [phorone co-treated with the compound] results in increased phosphorylation of MAPK8 protein (PMID 20423716)
- [phorone co-treated with the compound] results in increased phosphorylation of MAPK9 protein (PMID 20423716)
- MGST2 protein results in decreased susceptibility to the compound (PMID 15003993)
- MT1 protein affects the susceptibility to the compound (PMID 7890668)
- MT1 protein results in decreased susceptibility to the compound (PMID 16150881)
- MT2 protein affects the susceptibility to the compound (PMID 7890668)
- MT2 protein results in decreased susceptibility to the compound (PMID 16150881)
- NFE2L2 protein affects the reaction [3-methylquercetin results in decreased susceptibility to the compound] (PMID 24211276)
- NFE2L2 protein affects the susceptibility to [the compound results in increased abundance of Reactive Oxygen Species] (PMID 19647727)
- NFE2L2 protein results in decreased susceptibility to the compound (PMID 20932822)
- Catechin inhibits the reaction [the compound results in increased phosphorylation of NFKBIA protein] (PMID 15879681)
- NMNAT3 protein results in decreased susceptibility to the compound (PMID 18463239)
- PAFAH2 protein affects the susceptibility to the compound (PMID 18024956)
- 6,7-dihydroxyflavone inhibits the reaction [the compound results in increased cleavage of PARP1 protein] (PMID 38053484)
- Catechin inhibits the reaction [the compound results in increased cleavage of PARP1 protein] (PMID 16753784)
- PPARGC1A protein results in decreased susceptibility to the compound (PMID 17460188)
- PRDX6 gene mutant form results in increased susceptibility to the compound (PMID 12732627)
- PRDX6 protein affects the susceptibility to the compound (PMID 20627125)
- Catechin inhibits the reaction [the compound affects the localization of RELA protein] (PMID 15879681)
- RETSAT protein results in increased susceptibility to the compound (PMID 17664141)
- RXRA protein results in decreased susceptibility to the compound (PMID 14978233)
- SLPI protein results in decreased susceptibility to the compound (PMID 15003993)
- SOD1 protein results in decreased susceptibility to the compound (PMID 15003993)
- SOD2 gene mutant form results in increased susceptibility to the compound (PMID 15182862)
- 1,2-bis(2-aminophenoxy)ethane N,N,N',N'-tetraacetic acid acetoxymethyl ester inhibits the reaction [the compound results in increased secretion of TNF protein] (PMID 17129690, 17369293)
- 4-(3-Butoxy-4-methoxybenzyl)-2-imidazolidinone inhibits the reaction [the compound results in increased secretion of TNF protein] (PMID 17129690)
- 8-methoxymethyl-3-isobutyl-1-methylxanthine inhibits the reaction [the compound results in increased secretion of TNF protein] (PMID 17129690)
- Verapamil inhibits the reaction [the compound results in increased secretion of TNF protein] (PMID 17129690, 17369293)
- W 7 inhibits the reaction [the compound results in increased secretion of TNF protein] (PMID 17369293)
- Catechin inhibits the reaction [the compound results in increased phosphorylation of TRP53 protein] (PMID 15879681)
- TXNIP protein results in decreased susceptibility to the compound (PMID 15003993)

Effects on cell and tissue processes:
- 6,7-dihydroxyflavone inhibits the reaction [the compound results in increased apoptotic process], in RAW 264.7 Cells (PMID 38053484)
- 7-hydroxyflavone inhibits the reaction [the compound results in increased apoptotic process], in RAW 264.7 Cells (PMID 38053484)
- the compound results in increased apoptotic process, in RAW 264.7 Cells (PMID 38053484)
- Deferoxamine inhibits the reaction [the compound results in increased cell death], in Thymus Gland, Tumor Cells, Cultured (PMID 8031150)
- Dithiothreitol inhibits the reaction [the compound results in increased cell death], in Thymus Gland, Tumor Cells, Cultured (PMID 8031150)
- Egtazic Acid inhibits the reaction [the compound results in increased cell death], in Thymus Gland, Tumor Cells, Cultured (PMID 8031150)
- Glucose inhibits the reaction [the compound results in increased cell death], in Thymus Gland, Tumor Cells, Cultured (PMID 8031150)
- GPX1 protein inhibits the reaction [the compound results in increased cell death], in PC12 Cells (PMID 9741587)
- Lutein inhibits the reaction [the compound results in increased cell death], in Leukocytes, Cell Line, Tumor (PMID 18653355)
- nectandrin-B inhibits the reaction [the compound results in increased cell death], in Hepatocytes, Cells, Cultured (PMID 27511913)
- sulforaphane inhibits the reaction [the compound results in increased cell death], in Hepatocytes, Cells, Cultured (PMID 27511913)
- [the compound affects the abundance of Calcium] which results in increased cell death, in Thymus Gland, Tumor Cells, Cultured (PMID 8031150)
- [[the compound results in increased abundance of Reactive Oxygen Species] which affects the degradation of Adenosine Triphosphate] which results in increased cell death, in Thymus Gland, Tumor Cells, Cultured (PMID 8031150)
- the compound results in increased cell death, in Thymus Gland, Tumor Cells, Cultured (PMID 8031150)
- the compound results in increased cell death, in Hepatocytes, Cells, Cultured (PMID 27511913)
- the compound results in increased cell death, in Leukocytes, Cell Line, Tumor (PMID 18653355)
- 6,7-dihydroxyflavone inhibits the reaction [the compound results in decreased cellular metabolic process], in RAW 264.7 Cells (PMID 38053484)
- the compound results in decreased cellular metabolic process, in RAW 264.7 Cells (PMID 38053484)
- liproxstatin-1 affects the reaction [the compound affects cellular response to DNA damage stimulus], in NIH 3T3 Cells (PMID 28975372)
- the compound results in increased cellular response to DNA damage stimulus, in NIH 3T3 Cells (PMID 28975372)
- the compound inhibits the reaction [decursin inhibits the reaction [[Streptozocin results in increased sensory perception of pain] which results in increased detection of mechanical stimulus involved in sensory perception of pain]], in Foot (PMID 39299373)
- the compound inhibits the reaction [decursin inhibits the reaction [[Streptozocin results in increased sensory perception of pain] which results in increased detection of temperature stimulus involved in sensory perception of pain]], in Foot (PMID 39299373)
- the compound results in decreased DNA replication, in NIH 3T3 Cells (PMID 28975372)
- the compound results in increased ferroptosis, in NIH 3T3 Cells (PMID 28975372)
- the compound results in increased glutathione metabolic process, in Hepatocytes, Cell Line, Tumor (PMID 30547568)
- [the compound results in increased glutathione metabolic process] which results in increased abundance of Glutathione, in Hepatocytes, Cell Line, Tumor (PMID 30547568)
- rutecarpine inhibits the reaction [the compound results in increased L-aspartate:2-oxoglutarate aminotransferase activity], in Serum (PMID 28025122)
- the compound results in increased L-aspartate:2-oxoglutarate aminotransferase activity, in Serum (PMID 28025122)
- ferrostatin-1 inhibits the reaction [the compound results in increased lipid catabolic process], in NIH 3T3 Cells (PMID 28975372)
- liproxstatin-1 inhibits the reaction [the compound results in increased lipid catabolic process], in NIH 3T3 Cells (PMID 28975372)
- rutecarpine inhibits the reaction [the compound results in increased lipid catabolic process], in Liver (PMID 28025122)
- the compound results in increased lipid catabolic process, in Liver (PMID 28025122)
- the compound results in increased lipid catabolic process, in NIH 3T3 Cells (PMID 28975372)
- 6,7-dihydroxyflavone inhibits the reaction [[the compound affects lipid oxidation] which results in increased abundance of Malondialdehyde], in RAW 264.7 Cells (PMID 38053484)
- 7-hydroxyflavone inhibits the reaction [[the compound affects lipid oxidation] which results in increased abundance of Malondialdehyde], in RAW 264.7 Cells (PMID 38053484)
- the compound affects lipid oxidation, in RAW 264.7 Cells (PMID 38053484)
- [the compound affects lipid oxidation] which results in increased abundance of Malondialdehyde, in RAW 264.7 Cells (PMID 38053484)
- Acetylcysteine inhibits the reaction [the compound results in increased necrotic cell death], in NIH 3T3 Cells (PMID 28975372)
- alpha-Tocopherol inhibits the reaction [the compound results in increased necrotic cell death], in NIH 3T3 Cells (PMID 28975372)
- Deferoxamine inhibits the reaction [the compound results in increased necrotic cell death], in NIH 3T3 Cells (PMID 28975372)
- ferrostatin-1 inhibits the reaction [the compound results in increased necrotic cell death], in NIH 3T3 Cells (PMID 28975372)
- JP4-039 inhibits the reaction [the compound results in increased necrotic cell death], in NIH 3T3 Cells (PMID 28975372)
- liproxstatin-1 inhibits the reaction [the compound results in increased necrotic cell death], in NIH 3T3 Cells (PMID 28975372)
- necrostatin-1 inhibits the reaction [the compound results in increased necrotic cell death], in NIH 3T3 Cells (PMID 28975372)
- pyrazolanthrone promotes the reaction [the compound results in increased necrotic cell death], in NIH 3T3 Cells (PMID 28975372)
- SB 203580 promotes the reaction [the compound results in increased necrotic cell death], in NIH 3T3 Cells (PMID 28975372)
- the compound results in increased necrotic cell death, in NIH 3T3 Cells (PMID 28975372)
- XJB-5-131 inhibits the reaction [the compound results in increased necrotic cell death], in NIH 3T3 Cells (PMID 28975372)
- the compound results in increased negative regulation of cell population proliferation, in Hepatocytes, Cell Line, Tumor (PMID 30547568)
- the compound inhibits the reaction [Resveratrol affects negative regulation of glucose import], in Lung, Cell Line, Tumor (PMID 24221993)
- the compound affects ornithine decarboxylase inhibitor activity, in Cell Line, Tumor (PMID 2719637)
- 2-(4-morpholinyl)-8-phenyl-4H-1-benzopyran-4-one inhibits the reaction [farrerol inhibits the reaction [the compound results in increased positive regulation of cell death]], in Macrophages, Cell Line (PMID 26111761)
- farrerol inhibits the reaction [the compound results in increased positive regulation of cell death], in Macrophages, Cell Line (PMID 26111761)
- SB 203580 inhibits the reaction [farrerol inhibits the reaction [the compound results in increased positive regulation of cell death]], in Macrophages, Cell Line (PMID 26111761)
- the compound results in increased positive regulation of cell death, in Macrophages, Cell Line (PMID 26111761)
- the compound results in increased positive regulation of cell death, in Adipocytes, White, Cells, Cultured (PMID 26355396)
- U 0126 inhibits the reaction [farrerol inhibits the reaction [the compound results in increased positive regulation of cell death]], in Macrophages, Cell Line (PMID 26111761)
- zinc protoporphyrin inhibits the reaction [farrerol inhibits the reaction [the compound results in increased positive regulation of cell death]], in Macrophages, Cell Line (PMID 26111761)
- the compound affects positive regulation of glucose import, in Lung, Cell Line, Tumor (PMID 24221993)
- ferrostatin-1 inhibits the reaction [the compound results in increased reactive oxygen species biosynthetic process], in NIH 3T3 Cells (PMID 28975372)
- liproxstatin-1 inhibits the reaction [the compound results in increased reactive oxygen species biosynthetic process], in NIH 3T3 Cells (PMID 28975372)
- the compound results in increased reactive oxygen species biosynthetic process, in NIH 3T3 Cells (PMID 28975372)
- 6,7-dihydroxyflavone inhibits the reaction [[the compound results in increased reactive oxygen species metabolic process] which results in increased abundance of Reactive Oxygen Species], in RAW 264.7 Cells (PMID 38053484)
- the compound results in increased reactive oxygen species metabolic process, in RAW 264.7 Cells (PMID 38053484)
- [the compound results in increased reactive oxygen species metabolic process] which results in increased abundance of Reactive Oxygen Species, in RAW 264.7 Cells (PMID 38053484)
- the compound affects regulation of mitochondrial membrane potential, in NIH 3T3 Cells (PMID 28975372)
- RETSAT protein promotes the reaction [the compound results in increased response to oxidative stress], in NIH 3T3 Cells (PMID 17664141)
- the compound results in increased response to oxidative stress, in NIH 3T3 Cells (PMID 17664141)
- 6,7-dihydroxyflavone inhibits the reaction [the compound results in decreased superoxide dismutase activity], in RAW 264.7 Cells (PMID 38053484)
- the compound results in decreased superoxide dismutase activity, in RAW 264.7 Cells (PMID 38053484)

Compound: tert-Butylhydroperoxide (MeSH D020122)
